terminal olefins biosynthesis I

Source: MetaCyc pathway diagram

Identifier: PWY-7026

Processes:
1. hydrogen peroxide + a long-chain fatty acid + H+ => a terminal olefin + 2 H2O + CO2
   catalysed by: OleT
